Compound: Bis(2-chloroethyl)ether
KEGG compound C14688
Also called: 2,2'-Dichlorethyl ether; 1,5-Dichloro-3-oxapentane

[Properties]
* Formula: C4H8Cl2O
* Exact mass: 141.9952
* Mol weight: 143.01

[Cross-references]
* CAS: 111-44-4
* PubChem: 17395687
* NIKKAJI: J2.455D
